One subsystem of iCHOv1_DG44, a genome-scale metabolic model of Cricetulus griseus: 147 reactions and 31 genes.
The model file names no subsystems; reactions are grouped by the subsystem or pathway that their identifiers have in BiGG, VMH, KEGG or MetaCyc, so a group may be only a fragment of its pathway.

reaction | equation | compartment | EC | gene rule | PMID
Lecithin-cholesterol acyltransferase | Chsterol c + Phosphatidylcholine -> Lysophosphatidylcholine + Cholesterol ester | extracellular space | - | Lcat | -
Palmitoyl-CoA:L-carnitine O-palmitoyltransferase Fatty acid metabolism EC:2.3.1.21 | Malonyl-Carnitin + CoA -> L-Carnitine + Malonyl CoA | mitochondria | - | Crat or Cpt2 | -
Active transport | L-Carnitine [mitochondria] + Propanoyl-CoA [cytosol] -> L-Carnitine [cytosol] + Propanoyl-CoA [mitochondria] | several | - | - | -
Transport of 11-octadecenoyl carnitine into the mitochondrial matrix | L-Carnitine + Vaccenyl coenzyme A <-> CoA + 11-octadecenoyl carnitine | cytosol | - | Cpt1c or Cpt1b or Cpt1a | -
Transport of 11-octadecenoyl carnitine into the mitochondrial matrix | 11-octadecenoyl carnitine [cytosol] <-> 11-octadecenoyl carnitine [mitochondria] | several | - | Slc25a20 | -
Transport of 11-octadecenoyl carnitine into the mitochondrial matrix | CoA + 11-octadecenoyl carnitine -> L-Carnitine + Vaccenyl coenzyme A | mitochondria | - | Cpt2 | -
Beta oxidation fatty acid | CoA + FAD + H2O + NAD+ + Vaccenyl coenzyme A -> Acetyl-CoA + C16:1 fatty acyl-coa, derived from C18:1 + FADH2 + H+ + NADH | mitochondria | - | (Acadm or Acadl or Acadvl or Acad9) and Hadha and Hadhb | -
Beta oxidation fatty acid | C16:1 fatty acyl-coa, derived from C18:1 + CoA + FAD + H2O + NAD+ -> Acetyl-CoA + C14:1 fatty acyl-coa, derived from C18:1 + FADH2 + H+ + NADH | mitochondria | - | (Acadm or Acadl or Acadvl or Acad9) and Hadha and Hadhb | -
Beta oxidation fatty acid | C14:1 fatty acyl-coa, derived from C18:1 + CoA + FAD + H2O + NAD+ -> Acetyl-CoA + C12:1 fatty acyl-coa, derived from C18:1 + FADH2 + H+ + NADH | mitochondria | - | (Acadm or Acadl or Acadvl or Acad9) and Hadha and Hadhb | -
Beta oxidation fatty acid | C12:1 fatty acyl-coa, derived from C18:1 + CoA + FAD + H2O + NAD+ -> Acetyl-CoA + C10:1 fatty acyl-coa, derived from C18:1 + FADH2 + H+ + NADH | mitochondria | - | (Acadm or Acadl or Acadvl) and Hadha and Hadhb | -
Production of sebacoylcarnitine | L-Carnitine + Sebacoyl Coenzyme A <-> Sebacoyl carnitine; decanedioyl carnitin + CoA | cytosol | - | - | -
Transport of sebacoyl carnitine into cytosol | Sebacoyl carnitine; decanedioyl carnitin [peroxisome/glyoxysome] <-> Sebacoyl carnitine; decanedioyl carnitin [cytosol] | several | - | - | -
Transport of sebacoyl carnitine into extra cellular space | Sebacoyl carnitine; decanedioyl carnitin [cytosol] -> Sebacoyl carnitine; decanedioyl carnitin [extracellular space] | several | - | - | -
Production of 3-OHdodecanoylcarnitinec | (S)-3-Hydroxydodecanoyl-CoA + L-Carnitine <-> 3-hydroxydodecanoylcarnitine + CoA | cytosol | - | - | -
Transport of 3-hydroxydodecanoyl carnitine into extra cellular space | 3-hydroxydodecanoylcarnitine [cytosol] -> 3-hydroxydodecanoylcarnitine [extracellular space] | several | - | - | -
Production of 3-hydroxytetradecanoylcarnitine | (S)-3-Hydroxytetradecanoyl-CoA + L-Carnitine <-> 3-hydroxy-tetradecanoyl carnitine + CoA | cytosol | - | - | -
Transport of 3-hydroxy-tetradecanoyl carnitine into extra cellular space | 3-hydroxy-tetradecanoyl carnitine [cytosol] -> 3-hydroxy-tetradecanoyl carnitine [extracellular space] | several | - | - | -
Production of 3-hydroxyhexadecanoylcarnitinec | 3-hydroxyhexadecanoylcoa + L-Carnitine <-> 3-hydroxyhexadecanoylcarnitine + CoA | cytosol | - | - | -
Transport of 3-hydroxyhexadecanoyl carnitine into extra cellular space | 3-hydroxyhexadecanoylcarnitine [cytosol] -> 3-hydroxyhexadecanoylcarnitine [extracellular space] | several | - | - | -
Production of isovalerylcarnitine | L-Carnitine + Isovaleryl-CoA <-> CoA + Isovaleryl carnitine | cytosol | - | - | -
Transport of isovaleryl carnitine into the extra cellular space | Isovaleryl carnitine [cytosol] -> Isovaleryl carnitine [extracellular space] | several | - | - | -
Production of tiglylcarnitine | Trans-2-Methylbut-2-enoyl-CoA + L-Carnitine <-> Tiglyl carnitine; (E)-2-methylbut-2-enoyl carnitin + CoA | cytosol | - | - | -
Transport of tiglyl carnitine into the extra cellular fluid | Tiglyl carnitine; (E)-2-methylbut-2-enoyl carnitin [cytosol] -> Tiglyl carnitine; (E)-2-methylbut-2-enoyl carnitin [extracellular space] | several | - | - | -
Production of adipoylcarnitine | Adipoyl-CoA; 5-Carboxypentanoyl-CoA + L-Carnitine <-> Adipoyl carnitine; 5-Carboxypentanoyl carnitine + CoA | cytosol | - | - | -
Transport of adipoyl carnitine into cytosol | Adipoyl carnitine; 5-Carboxypentanoyl carnitine [peroxisome/glyoxysome] <-> Adipoyl carnitine; 5-Carboxypentanoyl carnitine [cytosol] | several | - | - | -
Production of octanoylcarnitine | L-Carnitine + Octanoyl-CoA (n-C8:0CoA) <-> Octanoyl carnitine + CoA | cytosol | - | - | -
Transport of octanoyl carnitine into the extra cellular space | Octanoyl carnitine [cytosol] -> Octanoyl carnitine [extracellular space] | several | - | - | -
Production of suberylcarnitine | L-Carnitine + Suberyl-CoA; octadioyl-CoA <-> Suberyl carnitine; octanedioyl carnitine + CoA | cytosol | - | - | -
Transport of suberyl carnitine into cytosol | Suberyl carnitine; octanedioyl carnitine [peroxisome/glyoxysome] <-> Suberyl carnitine; octanedioyl carnitine [cytosol] | several | - | - | -
Production of propionylcarnitine | L-Carnitine + Propanoyl-CoA <-> CoA + Propionyl-carnitine | cytosol | - | - | -
Production of butyrylcarnitine | Butanoyl-CoA + L-Carnitine <-> Butyryl carnitine + CoA | cytosol | - | - | -
Transport of butyryl carnitine into the extra cellular space | Butyryl carnitine [cytosol] -> Butyryl carnitine [extracellular space] | several | - | - | -
Production of 3-hydroxybytyryl carnitinec | (R)-3-Hydroxybutyryl-CoA + L-Carnitine <-> 3-hydroxy butyryl carnitine + CoA | cytosol | - | - | -
Transport of 3-hydroxy butyryl carnitine into extra cellular space | 3-hydroxy butyryl carnitine [cytosol] -> 3-hydroxy butyryl carnitine [extracellular space] | several | - | - | -
Palmitoyl-CoA:L-carnitine O-palmitoyltransferase Fatty acid metabolism EC:2.3.1.21 | L-Carnitine + Malonyl CoA <-> Malonyl-Carnitin + CoA | cytosol | - | - | -
Facilitated diffusion | Butanoyl-CoA [mitochondria] + L-Carnitine [cytosol] -> Butanoyl-CoA [cytosol] + L-Carnitine [mitochondria] | several | - | - | -
Fatty-acid--CoA ligase | ATP + CoA + Cervonic acid, C22:6 n-3 -> AMP + Cervonyl coenzyme A + Diphosphate | cytosol | - | Acsl1 or Acsl3 or Acsl4 or Acsl5 or Acsl6 or Acsbg1 | -
Beta oxidation of fatty acid | CoA + FAD + H2O + Alpha-Linolenoyl-CoA + NAD+ -> Acetyl-CoA + C16:3 fatty acyl-coa, derived from C18:3 + FADH2 + H+ + NADH | mitochondria | - | (Acadm or Acadl or Acadvl or Acad9) and Hadha and Hadhb | -
Beta oxidation of fatty acid | C16:3 fatty acyl-coa, derived from C18:3 + CoA + FAD + H2O + NAD+ -> Acetyl-CoA + C14:3 fatty acyl-coa, derived from C18:3 + FADH2 + H+ + NADH | mitochondria | - | (Acadm or Acadl or Acadvl or Acad9) and Hadha and Hadhb | -
Beta oxidation of fatty acid | C14:3 fatty acyl-coa, derived from C18:3 + CoA + FAD + H2O + NAD+ -> Acetyl-CoA + C12:3 fatty acyl-coa, derived from C18:3 + FADH2 + H+ + NADH | mitochondria | - | (Acadm or Acadl or Acadvl or Acad9) and Hadha and Hadhb | -
Beta oxidation of long chain fatty acid | Adrenyl coenzyme A + CoA + FAD + H2O + NAD+ -> Acetyl-CoA + C20:4-CoA + FADH2 + H+ + NADH | mitochondria | - | (Acadl or Acadvl or Acad9 or Acad11) and Hadha and Hadhb | -
Beta oxidation of long chain fatty acid | C20:4-CoA + CoA + FAD + H2O + NAD+ -> Acetyl-CoA + C18:4 fatty acyl-coa + FADH2 + H+ + NADH | mitochondria | - | (Acadl or Acadvl or Acad9 or Acad11) and Hadha and Hadhb | -
Beta oxidation of long chain fatty acid | Cervonyl coenzyme A + CoA + FAD + H2O + NAD+ + NADPH -> Acetyl-CoA + FADH2 + NADH + NADP+ + Timnodonyl coenzyme A | mitochondria | - | (Acadl or Acadvl or Acad9 or Acad11) and Hadha and Hadhb and Decr1 and (Eci1 or LOC100773350 or Eci2) | -
Beta oxidation of fatty acid | CoA + FAD + H2O + NAD+ + Timnodonyl coenzyme A -> Acetyl-CoA + C18:5 fatty acyl-coa, derived from C20:5 + FADH2 + H+ + NADH | mitochondria | - | (Acadl or Acadvl or Acad9 or Acad11) and Hadha and Hadhb | -
Beta oxidation of long chain fatty acid | Arachidyl coenzyme A + CoA + FAD + H2O + NAD+ -> Acetyl-CoA + FADH2 + H+ + NADH + Stearoyl-CoA (n-C18:0CoA) | mitochondria | - | (Acadl or Acadvl or Acad9 or Acad11) and Hadha and Hadhb | -
Beta oxidation of long chain fatty acid | CoA + FAD + H2O + NAD+ + Stearoyl-CoA (n-C18:0CoA) -> Acetyl-CoA + FADH2 + H+ + NADH + Palmitoyl-CoA (n-C16:0CoA) | mitochondria | - | (Acadm or Acadl or Acadvl or Acad9) and Hadha and Hadhb | -
Beta oxidation of long chain fatty acid | CoA + FAD + H2O + NAD+ + Palmitoyl-CoA (n-C16:0CoA) -> Acetyl-CoA + FADH2 + H+ + NADH + Tetradecanoyl-CoA (n-C14:0CoA) | mitochondria | - | (Acadm or Acadl or Acadvl or Acad9) and Hadha and Hadhb | -
Beta oxidation of long chain fatty acid | CoA + FAD + H2O + NAD+ + Tetradecanoyl-CoA (n-C14:0CoA) -> Acetyl-CoA + Dodecanoyl-CoA (n-C12:0CoA) + FADH2 + H+ + NADH | mitochondria | - | (Acadm or Acadl or Acadvl or Acad9) and Hadha and Hadhb | -
Beta oxidation of long chain fatty acid | CoA + Dodecanoyl-CoA (n-C12:0CoA) + FAD + H2O + NAD+ -> Acetyl-CoA + Decanoyl-CoA (n-C10:0CoA) + FADH2 + H+ + NADH | mitochondria | - | (Acadm or Acadl or Acadvl) and Hadha and Hadhb | -
Beta oxidation of long chain fatty acid | CoA + Decanoyl-CoA (n-C10:0CoA) + FAD + H2O + NAD+ -> Acetyl-CoA + FADH2 + H+ + NADH + Octanoyl-CoA (n-C8:0CoA) | mitochondria | - | (Acadm or Acadl or Acadvl) and Hadha and Hadhb | -
Trans-2-enoyl-CoA reductase (NADPH) (C12:0) | Trans-Dodec-2-enoyl-CoA + H+ + NADPH <-> Dodecanoyl-CoA (n-C12:0CoA) + NADP+ | mitochondria | 1.3.1.38, 1.3.1.8 | - | -
Trans-Tetradec-2-enoyl-CoA reductase Fatty acid elongation in mitochondria EC:1.3.1.38 | NADP+ + Tetradecanoyl-CoA (n-C14:0CoA) <-> H+ + NADPH + Tetradecenoyl-CoA;(2E)-Tetradecenoyl-CoA | mitochondria | - | - | -
(S)-3-Hydroxytetradecanoyl-CoA hydro-lyase Fatty acid elongation in mitochondria / Fatty acid metabolism EC:4.2.1.17 | H2O + Tetradecenoyl-CoA;(2E)-Tetradecenoyl-CoA -> (S)-3-Hydroxytetradecanoyl-CoA | mitochondria | - | - | -
Transport of (S)-3-Hydroxytetradecanoyl-CoA from mitochondria into the cytosol | (S)-3-Hydroxytetradecanoyl-CoA [mitochondria] <-> (S)-3-Hydroxytetradecanoyl-CoA [cytosol] | several | - | - | -
Beta oxidation of long chain fatty acid (odd chain) | CoA + FAD + H2O + Heptadecanoyl coa + NAD+ -> Acetyl-CoA + FADH2 + H+ + NADH + Pentadecanoyl Coenzyme A | mitochondria | - | (Acadm or Acadl or Acadvl or Acad9) and Hadha and Hadhb | -
Beta oxidation of long chain fatty acid (odd chain) | CoA + FAD + H2O + NAD+ + Pentadecanoyl Coenzyme A -> Acetyl-CoA + C13:0 fatty acyl-coa + FADH2 + H+ + NADH | mitochondria | - | (Acadm or Acadl or Acadvl or Acad9) and Hadha and Hadhb | -
Beta oxidation of long chain fatty acid (odd chain) | C13:0 fatty acyl-coa + CoA + FAD + H2O + NAD+ -> Acetyl-CoA + C11:0 fatty acyl-coa + FADH2 + H+ + NADH | mitochondria | - | (Acadm or Acadl or Acadvl or Acad9) and Hadha and Hadhb | -
Beta oxidation of long chain fatty acid (odd chain) | C11:0 fatty acyl-coa + CoA + FAD + H2O + NAD+ -> Acetyl-CoA + C9:0 fatty acyl-coa + FADH2 + H+ + NADH | mitochondria | - | (Acadm or Acadl or Acadvl) and Hadha and Hadhb | -
Beta oxidation of long chain fatty acid (odd chain) | C9:0 fatty acyl-coa + CoA + FAD + H2O + NAD+ -> Acetyl-CoA + C7:0 fatty acyl-coa + FADH2 + H+ + NADH | mitochondria | - | (Acadm or Acadl or Acadvl) and Hadha and Hadhb | -
Beta oxidation of long chain fatty acid (odd chain) | C7:0 fatty acyl-coa + CoA + FAD + H2O + NAD+ -> Acetyl-CoA + C5:0 fatty acyl-coa + FADH2 + H+ + NADH | mitochondria | - | (Acads or Acadm or Acadsb or Acadl) and Hadha and Hadhb | -
Beta oxidation of long chain fatty acid (odd chain) | C5:0 fatty acyl-coa + CoA + FAD + H2O + NAD+ -> Acetyl-CoA + FADH2 + H+ + NADH + Propanoyl-CoA | mitochondria | - | (Acads or Acadm or Acadsb or Acadl) and Hadha and Hadhb | -
Beta oxidation of fatty acid | C10:2 fatty acyl-coa, derived from C18:3 + CoA + FAD + H2O + NAD+ + NADPH -> Acetyl-CoA + C8:1 fatty acyl-coa, derived from C18:3 + FADH2 + NADH + NADP+ | mitochondria | - | (Acadm or Acadl or Acadvl) and Hadha and Hadhb and Decr1 and (Eci1 or LOC100773350 or Eci2) | -
Beta oxidation fatty acid | CoA + FAD + H2O + NAD+ + Trans-Octadec-2-enoyl-CoA -> Acetyl-CoA + C16:1 fatty acyl-coa, derived from C18:1 + FADH2 + H+ + NADH | mitochondria | - | (Acadm or Acadl or Acadvl or Acad9) and Hadha and Hadhb | -
Beta oxidation fatty acid | C16:1 fatty acyl-coa, derived from C18:1 + CoA + FAD + H2O + NAD+ -> Acetyl-CoA + C14:1 fatty acyl-coa, derived from C18:1 + FADH2 + H+ + NADH | mitochondria | - | (Acadm or Acadl or Acadvl or Acad9) and Hadha and Hadhb | -
Beta oxidation fatty acid | C14:1 fatty acyl-coa, derived from C18:1 + CoA + FAD + H2O + NAD+ -> Acetyl-CoA + C12:1 fatty acyl-coa, derived from C18:1 + FADH2 + H+ + NADH | mitochondria | - | (Acadm or Acadl or Acadvl or Acad9) and Hadha and Hadhb | -
Beta oxidation of long chain fatty acid | C12:2 fatty acyl-coa, derived from C18:3 + CoA + H2O + NAD+ -> Acetyl-CoA + C10:1 fatty acyl-coa + H+ + NADH | peroxisome/glyoxysome | - | (Hsd17b4 or Ehhadh) and (Scp2 or LOC100753943 or LOC100754813) | -
Beta oxidation fatty acid | CoA + FAD + H2O + NAD+ + Octadecenoyl-CoA (n-C18:1CoA) -> Acetyl-CoA + C16:1 fatty acyl-coa, derived from C18:1 + FADH2 + H+ + NADH | mitochondria | - | (Acadm or Acadl or Acadvl or Acad9) and Hadha and Hadhb | -
Beta oxidation fatty acid | C16:1 fatty acyl-coa, derived from C18:1 + CoA + FAD + H2O + NAD+ -> Acetyl-CoA + C14:1 fatty acyl-coa, derived from C18:1 + FADH2 + H+ + NADH | mitochondria | - | (Acadm or Acadl or Acadvl or Acad9) and Hadha and Hadhb | -
Beta oxidation fatty acid | C14:1 fatty acyl-coa, derived from C18:1 + CoA + FAD + H2O + NAD+ -> Acetyl-CoA + C12:1 fatty acyl-coa, derived from C18:1 + FADH2 + H+ + NADH | mitochondria | - | (Acadm or Acadl or Acadvl or Acad9) and Hadha and Hadhb | -
Beta oxidation of med/long chain fatty acid | C6:0 fatty acyl-coa + CoA + FAD + H2O + NAD+ -> Acetyl-CoA + Butanoyl-CoA + FADH2 + H+ + NADH | mitochondria | - | (Acads or Acadm or Acadsb or Acadl) and Hadha and Hadhb | -
Beta oxidation  fatty acid | CoA + Eicosatetranoyl coenzyme A + FAD + H2O + NAD+ -> Acetyl-CoA + FADH2 + H+ + NADH + Stearidonyl coenzyme A | mitochondria | - | (Acadl or Acadvl or Acad9 or Acad11) and Hadha and Hadhb | -
Beta oxidation of fatty acid | CoA + FAD + H2O + NAD+ + Stearidonyl coenzyme A -> Acetyl-CoA + C16:4 fatty acyl-coa, derived from C18:4 + FADH2 + H+ + NADH | mitochondria | - | (Acadm or Acadl or Acadvl or Acad9) and Hadha and Hadhb | -
Beta oxidation of fatty acid | C16:4 fatty acyl-coa, derived from C18:4 + CoA + FAD + H2O + NAD+ + NADPH -> Acetyl-CoA + C14:3 fatty acyl-coa, derived from C18:3 + FADH2 + NADH + NADP+ | mitochondria | - | (Acadm or Acadl or Acadvl or Acad9) and Hadha and Hadhb and Decr1 and (Eci1 or LOC100773350 or Eci2) | -
Beta oxidation of fatty acid | CoA + Dihomo-gamma-linolenyl coenzyme A + FAD + H2O + NAD+ -> Acetyl-CoA + FADH2 + H+ + Gamma-linolenoyl-CoA + NADH | mitochondria | - | (Acadl or Acadvl or Acad9 or Acad11) and Hadha and Hadhb | -
Beta oxidation of long chain fatty acid | CoA + FAD + H2O + Gamma-linolenoyl-CoA + NAD+ -> Acetyl-CoA + C16:3 fatty acyl-coa, derived from C18:3 + FADH2 + H+ + NADH | mitochondria | - | (Acadm or Acadl or Acadvl or Acad9) and Hadha and Hadhb | -
Beta oxidation of long chain fatty acid | C16:3 fatty acyl-coa, derived from C18:3 + CoA + FAD + H2O + NAD+ + NADPH -> Acetyl-CoA + C14:2 fatty acyl-coa, derived from C18:3 + FADH2 + NADH + NADP+ | mitochondria | - | (Acadm or Acadl or Acadvl or Acad9) and Hadha and Hadhb and Decr1 and (Eci1 or LOC100773350 or Eci2) | -
Beta oxidation of long chain fatty acid | C14:2 fatty acyl-coa, derived from C18:3 + CoA + FAD + H2O + NAD+ -> Acetyl-CoA + C12:2 fatty acyl-coa, derived from C18:3 + FADH2 + H+ + NADH | mitochondria | - | (Acadm or Acadl or Acadvl or Acad9) and Hadha and Hadhb | -
Beta oxidation of fatty acid | CoA + FAD + H2O + Linoleic coenzyme A + NAD+ -> Acetyl-CoA + C16:2 fatty acyl-coa, derived from C18:2 + FADH2 + H+ + NADH | mitochondria | - | (Acadm or Acadl or Acadvl or Acad9) and Hadha and Hadhb | -
Beta oxidation of fatty acid | C16:2 fatty acyl-coa, derived from C18:2 + CoA + FAD + H2O + NAD+ -> Acetyl-CoA + C14:2 fatty acyl-coa, derived from C18:3 + FADH2 + H+ + NADH | mitochondria | - | (Acadm or Acadl or Acadvl or Acad9) and Hadha and Hadhb | -
Beta oxidation of fatty acid | C10:1 fatty acyl-coa + CoA + FAD + H2O + NAD+ + NADPH -> Acetyl-CoA + FADH2 + NADH + NADP+ + Octanoyl-CoA (n-C8:0CoA) | mitochondria | - | (Acadm or Acadl or Acadvl) and Hadha and Hadhb and Decr1 and (Eci1 or LOC100773350 or Eci2) | -
Beta oxidation of long chain fatty acid | C18:4 fatty acyl-coa + CoA + H2O + NAD+ -> Acetyl-CoA + C16:3 fatty acyl-coa, derived from C18:3 + H+ + NADH | peroxisome/glyoxysome | - | (Hsd17b4 or Ehhadh) and (Scp2 or LOC100753943 or LOC100754813) | -
Beta oxidation of fatty acid | CoA + FAD + H2O + Linoelaidyl coenzyme A + NAD+ -> Acetyl-CoA + C16:2 fatty acyl-coa, derived from C18:2 + FADH2 + H+ + NADH | mitochondria | - | (Acadm or Acadl or Acadvl or Acad9) and Hadha and Hadhb | -
Beta oxidation of fatty acid | C16:2 fatty acyl-coa, derived from C18:2 + CoA + FAD + H2O + NAD+ -> Acetyl-CoA + C14:2 fatty acyl-coa, derived from C18:2 + FADH2 + H+ + NADH | mitochondria | - | (Acadm or Acadl or Acadvl or Acad9) and Hadha and Hadhb | -
Beta oxidation of fatty acid | C14:2 fatty acyl-coa, derived from C18:2 + CoA + FAD + H2O + NAD+ -> Acetyl-CoA + C12:2 fatty acyl-coa, derived from C18:2 + FADH2 + H+ + NADH | mitochondria | - | (Acadm or Acadl or Acadvl or Acad9) and Hadha and Hadhb | -
Beta oxidation of fatty acid | C10:1 fatty acyl-coa, derived from C18:2 + CoA + FAD + H2O + NAD+ + NADPH -> Acetyl-CoA + FADH2 + NADH + NADP+ + Octanoyl-CoA (n-C8:0CoA) | mitochondria | - | (Acadm or Acadl or Acadvl) and Hadha and Hadhb and Decr1 and (Eci1 or LOC100773350 or Eci2) | -
Beta oxidation of long chain fatty acid | CoA + Docosa-4,7,10,13,16-pentaenoyl coenzyme A + FAD + H2O + NAD+ + NADPH -> Acetyl-CoA + C20:4-CoA + FADH2 + NADH + NADP+ | mitochondria | - | (Acadl or Acadvl or Acad9 or Acad11) and Hadha and Hadhb and Decr1 and (Eci1 or LOC100773350 or Eci2) | -
Octanoyl-CoA:L-carnitine O-octanoyltransferase EC:2.3.1.137 | Octanoyl carnitine + CoA -> L-Carnitine + Octanoyl-CoA (n-C8:0CoA) | mitochondria | - | Cpt2 | -
Long-Chain-Aldehyde Dehydrogenase | H2O + NAD+ + Pristanal c <-> 2 H+ + NADH + Pristanic acid | peroxisome/glyoxysome | - | - | -
Fatty acid activation(C15)x | ATP + CoA + Pristanic acid -> AMP + Diphosphate + Pristanoyl-CoA; 2,6,10,14-tetramethylpentadecanoyl-CoA | peroxisome/glyoxysome | - | - | -
Enoyl-CoA hydratase (C12:0) | (S)-3-Hydroxydodecanoyl-CoA <-> Trans-Dodec-2-enoyl-CoA + H2O | mitochondria | 4.2.1.17, 4.2.1.74 | - | -
EC:6.2.1.3 | ATP + CoA + Hexadecenoate (n-C16:1) -> AMP + Hexadecenoyl-CoA (n-C16:1CoA) + Diphosphate | endoplasmic reticulum | - | - | -
Palmitoyl-CoA:L-carnitine O-palmitoyltransferase Fatty acid metabolism EC:2.3.1.21 | L-Carnitine + Hexadecenoyl-CoA (n-C16:1CoA) <-> CoA + Hexadecenoyl carnitine | endoplasmic reticulum | - | - | -
RE3110 | H+ + Malonyl CoA + Stearidonyl coenzyme A -> 3-keto-eicosa-8,11,14,17-all-cis-tetraenoyl-CoA + CO2 + CoA | cytosol | - | - | -
RE3112 | 3-keto-eicosa-8,11,14,17-all-cis-tetraenoyl-CoA + H+ + NADPH <-> 3(S)-hydroxy-all-cis-8,11,14,17-eicosatetraenoyl-CoA + NADP+ | cytosol | - | - | -
RE3113 | 3(S)-hydroxy-all-cis-8,11,14,17-eicosatetraenoyl-CoA <-> Eicosa-2E,8Z,11Z,14Z,17Z-pentaenoyl-CoA + H2O | cytosol | - | - | -
RE3106 | Eicosa-2E,8Z,11Z,14Z,17Z-pentaenoyl-CoA + H+ + NADPH <-> Eicosatetranoyl coenzyme A + NADP+ | cytosol | - | - | -
RE3120 | H+ + Malonyl CoA + Timnodonyl coenzyme A -> 3-oxo-docosa-7,10,13,16,19-all-cis-pentaenoyl-CoA + CO2 + CoA | cytosol | - | - | -
RE3121 | 3-oxo-docosa-7,10,13,16,19-all-cis-pentaenoyl-CoA + H+ + NADPH <-> 3(S)-hydroxy-docosa-7,10,13,16,19-all-cis-pentaenoyl-CoA + NADP+ | cytosol | - | - | -
RE3122 | 3(S)-hydroxy-docosa-7,10,13,16,19-all-cis-pentaenoyl-CoA <-> 2-trans-7,10,13,16,19-all-cis-docosahexaenoyl-CoA + H2O | cytosol | - | - | -
RE3119 | 2-trans-7,10,13,16,19-all-cis-docosahexaenoyl-CoA + H+ + NADPH <-> Clupanodonyl CoA + NADP+ | cytosol | - | - | -
Transport of myristoyl carnitine into extra cellular space | Tetradecanoyl carnitine [cytosol] -> Tetradecanoyl carnitine [extracellular space] | several | - | - | -
Transport of 2-methylcrotonoyl-CoA into cytosol | Trans-2-Methylbut-2-enoyl-CoA [mitochondria] <-> Trans-2-Methylbut-2-enoyl-CoA [cytosol] | several | - | - | -
Transport of (R)-3-hydroxybutanoyl-CoA into cytosol | (R)-3-Hydroxybutyryl-CoA [mitochondria] <-> (R)-3-Hydroxybutyryl-CoA [cytosol] | several | - | - | -
Transport of butyryl carnitine in the mitochondrial matrix for final hydrolysis | Butyryl carnitine + CoA -> Butanoyl-CoA + L-Carnitine | mitochondria | - | Cpt2 | -
Activation of docosanoic acid for transport | ATP + CoA + Behenate, Docosanoate -> AMP + Docosanoyl Coenzyme A + Diphosphate | cytosol | - | - | -
Transport of Decanoate (n-C10:0) into the cell by diffusion | Decanoate (n-C10:0) [extracellular space] <-> Decanoate (n-C10:0) [cytosol] | several | - | - | -
Transport of Decanoate (n-C10:0) into the E.R. by diffusion | Decanoate (n-C10:0) [cytosol] <-> Decanoate (n-C10:0) [endoplasmic reticulum] | several | - | - | -
Fatty acid omega oxidation(MC10-->w-OHMC10)er | Decanoate (n-C10:0) + H+ + NADPH + O2 -> H2O + NADP+ + W-hydroxydecanoicacid | endoplasmic reticulum | - | - | -
Transport of w-hydroxydecanoic acid by diffusion | W-hydroxydecanoicacid [endoplasmic reticulum] <-> W-hydroxydecanoicacid [cytosol] | several | - | - | -
Fatty acid omega oxidation(w-OHMC10-->DC10)c | H2O + 2 NAD+ + W-hydroxydecanoicacid -> 3 H+ + 2 NADH + Sebacicacid | cytosol | - | - | -
Activation of sebacic acidd | ATP + CoA + Sebacicacid -> AMP + Diphosphate + Sebacoyl Coenzyme A | cytosol | - | - | -
Transport of sebacic acid into cytosol (diffusion) | Sebacicacid [peroxisome/glyoxysome] <-> Sebacicacid [cytosol] | several | - | - | -
Thioesterification of adipoyl coA for release into cytosol | Adipoyl-CoA; 5-Carboxypentanoyl-CoA + H2O -> Adipic acid; hexane-1,6-dioic acid + CoA + H+ | peroxisome/glyoxysome | - | - | -
Transport into cytosol (diffusion) | Adipic acid; hexane-1,6-dioic acid [peroxisome/glyoxysome] <-> Adipic acid; hexane-1,6-dioic acid [cytosol] | several | - | - | -
Activation of adipic acid for formation of adipoyl carnitine | Adipic acid; hexane-1,6-dioic acid + ATP + CoA -> Adipoyl-CoA; 5-Carboxypentanoyl-CoA + AMP + Diphosphate | cytosol | - | - | -
Transport of Isovaleryl-CoA from mitochondria into cytosol | Isovaleryl-CoA [mitochondria] -> Isovaleryl-CoA [cytosol] | several | - | - | -
Transport of (S)-3-Hydroxydodecanoyl-CoA from mitochondria into the cytosol | (S)-3-Hydroxydodecanoyl-CoA [mitochondria] <-> (S)-3-Hydroxydodecanoyl-CoA [cytosol] | several | - | - | -
Transport of 3-hydroxyhexadecanoylcoa from mitochondria into the cytosol | 3-hydroxyhexadecanoylcoa [mitochondria] <-> 3-hydroxyhexadecanoylcoa [cytosol] | several | - | - | -
Palmitoyl-CoA hydrolase Fatty acid elongation in mitochondria EC:3.1.2.22 EC:3.1.2.2 | Arachidonic acid + CoA + H+ -> C20:4-CoA + H2O | peroxisome/glyoxysome | - | - | -
Palmitoyl-CoA:L-carnitine O-palmitoyltransferase Fatty acid metabolism EC:2.3.1.21 | C20:4-CoA + L-Carnitine -> C20:4 carnitine + CoA | peroxisome/glyoxysome | - | - | -
Palmitate:CoA ligase (AMP-forming) Fatty acid metabolism EC:6.2.1.3 | ATP + CoA + Hexadecanoate (n-C16:0) -> AMP + Palmitoyl-CoA (n-C16:0CoA) + Diphosphate | endoplasmic reticulum | 6.2.1.3 | - | -
Palmitoyl-CoA:L-carnitine O-palmitoyltransferase Fatty acid metabolism EC:2.3.1.21 | L-Carnitine + Palmitoyl-CoA (n-C16:0CoA) <-> CoA + L-Palmitoylcarnitine | endoplasmic reticulum | 2.3.1.21 | - | -
(5-Glutamyl)-peptide:amino-acid 5-glutamyltransferase Arachidonic acid metabolism EC:2.3.2.2 | H2O + Leukotriene C4 ER <-> L-Glutamate + Leukotriene D4 ER | cytosol | 3.4.19.14 | - | -
(S)-3-Hydroxyhexadecanoyl-CoA:NAD+ oxidoreductase Fatty acid elongation in mitochondria / Fatty acid metabolism EC:1.1.1.211 EC:1.1.1.35 | 3-hydroxyhexadecanoylcoa + NAD+ -> 3-Oxohexadecanoyl-CoA + H+ + NADH | mitochondria | - | - | -
Acetyl-CoA C-acyltransferase (C16:0) | 3-Oxohexadecanoyl-CoA + CoA -> Acetyl-CoA + Tetradecanoyl-CoA (n-C14:0CoA) | mitochondria | 2.3.1.9, 2.3.1.16, 2.3.1.155 | - | -
Palmitoyl-CoA:L-carnitine O-palmitoyltransferase Fatty acid metabolism EC:2.3.1.21 | L-Carnitine + Malonyl CoA <-> Malonyl-Carnitin + CoA | endoplasmic reticulum | - | - | -
Palmitoyl-CoA:L-carnitine O-palmitoyltransferase Fatty acid metabolism EC:2.3.1.21 | Malonyl-Carnitin + CoA -> L-Carnitine + Malonyl CoA | peroxisome/glyoxysome | - | - | -
Octanoyl-CoA:L-carnitine O-octanoyltransferase EC:2.3.1.137 | L-Carnitine + Octanoyl-CoA (n-C8:0CoA) -> Octanoyl carnitine + CoA | peroxisome/glyoxysome | - | - | -
Palmitoyl-CoA:L-carnitine O-palmitoyltransferase Fatty acid metabolism EC:2.3.1.21 | L-Carnitine + Linoleic coenzyme A -> CoA + Linoleyl carnitine | peroxisome/glyoxysome | - | - | -
Production of adipoyl carnitine | Adipoyl-CoA; 5-Carboxypentanoyl-CoA + L-Carnitine <-> Adipoyl carnitine; 5-Carboxypentanoyl carnitine + CoA | peroxisome/glyoxysome | - | - | -
Palmitoyl-CoA:L-carnitine O-palmitoyltransferase Fatty acid metabolism EC:2.3.1.21 | L-Carnitine + Palmitoyl-CoA (n-C16:0CoA) <-> CoA + L-Palmitoylcarnitine | peroxisome/glyoxysome | 2.3.1.21 | - | -
Production of suberyl carnitine | L-Carnitine + Suberyl-CoA; octadioyl-CoA <-> Suberyl carnitine; octanedioyl carnitine + CoA | peroxisome/glyoxysome | - | - | -
Production of sebacoyl carnitine | L-Carnitine + Sebacoyl Coenzyme A <-> Sebacoyl carnitine; decanedioyl carnitin + CoA | peroxisome/glyoxysome | - | - | -
EC:6.2.1.3 | ATP + CoA + Hexadecenoate (n-C16:1) -> AMP + Trans-Hexadec-2-enoyl-CoA + Diphosphate | endoplasmic reticulum | - | - | -
EC:6.2.1.3 | ATP + CoA + Hexadecenoate (n-C16:1) -> AMP + Trans-Hexadec-2-enoyl-CoA + Diphosphate | cytosol | - | - | -
EC:6.2.1.3 | ATP + CoA + Octadecenoate (n-C18:1) -> AMP + Octadecenoyl-CoA (n-C18:1CoA) + Diphosphate | endoplasmic reticulum | - | - | -
EC:6.2.1.3 | ATP + CoA + Linoleic acid (all cis C18:2) n-6 -> AMP + Linoleic coenzyme A + Diphosphate | endoplasmic reticulum | 6.2.1.3 | - | -
Palmitoyl-CoA:L-carnitine O-palmitoyltransferase Fatty acid metabolism EC:2.3.1.21 | L-Carnitine + Linoleic coenzyme A <-> CoA + Linoleyl carnitine | endoplasmic reticulum | - | - | -
EC:6.2.1.3 | ATP + CoA + Alpha-Linolenic acid, C18:3, n-3 -> AMP + Gamma-linolenoyl-CoA + Diphosphate | endoplasmic reticulum | - | - | -
EC:6.2.1.3 | ATP + CoA + Gamma-linolenic acid -> AMP + Gamma-linolenoyl-CoA + Diphosphate | endoplasmic reticulum | - | - | -
EC:6.2.1.3 | Arachidonic acid + ATP + CoA -> AMP + C20:4-CoA + Diphosphate | endoplasmic reticulum | 6.2.1.15 | - | -
Palmitoyl-CoA:L-carnitine O-palmitoyltransferase Fatty acid metabolism EC:2.3.1.21 | C20:4-CoA + L-Carnitine <-> C20:4 carnitine + CoA | endoplasmic reticulum | - | - | -
Thioesterification of suberyl coa for release into cytosol | H2O + Suberyl-CoA; octadioyl-CoA -> CoA + H+ + Suberic acid | peroxisome/glyoxysome | - | - | -
Transport of suberic acid into cytosol (diffusion) | Suberic acid [peroxisome/glyoxysome] <-> Suberic acid [cytosol] | several | - | - | -
Activation of suberic acid for formation of suberyl carnitine | ATP + CoA + Suberic acid -> AMP + Diphosphate + Suberyl-CoA; octadioyl-CoA | cytosol | - | - | -
Thioesterification of sebacoylcoa for release into cytosol | H2O + Sebacoyl Coenzyme A -> CoA + H+ + Sebacicacid | peroxisome/glyoxysome | - | - | -
Phyt fatty acid activation | ATP + CoA + Phytanic acid -> AMP + Phytanoyl-CoA(4-) + Diphosphate | peroxisome/glyoxysome | 6.2.1.24 | - | -

Subsystem: Fatty acid oxidation